Purine nucleotide biosynthesis in Yersinia pseudotuberculosis serotype I (strain IP32953)

Class: Purine metabolism

Regulator: HTH-type transcriptional repressor PurR, gene purR (YPTB2300), UniProt Q66A32
  Function: Is the main repressor of the genes involved in the de novo synthesis of purine nucleotides, regulating purB, purC, purEK, purF, purHD, purL, purMN and guaBA expression. PurR is allosterically activated to bind its cognate DNA by binding the purine corepressors, hypoxanthine or guanine, thereby effecting transcription repression.
